TRA2A: pathway-derived functional interactions
Reactome functional interaction network. Organism: Homo sapiens.

- TRA2A is acted on by [expression control] TAF1.